Reaction: 5-methylthio-5-deoxy-D-ribose-1-phosphate ketol-isomerase
KEGG reaction R04420

## Equation
S-Methyl-5-thio-D-ribose 1-phosphate <=> S-Methyl-5-thio-D-ribulose 1-phosphate

## Compounds
S-Methyl-5-thio-D-ribose 1-phosphate (C04188, C6H13O7PS)
S-Methyl-5-thio-D-ribulose 1-phosphate (C04582, C6H13O7PS)

## Substrate-product pairs
S-Methyl-5-thio-D-ribose 1-phosphate / S-Methyl-5-thio-D-ribulose 1-phosphate (RC01151)

## Pathways
Cysteine and methionine metabolism (map00270)
Metabolic pathways (map01100)

## Modules
Methionine salvage pathway (M00034)

## Enzymes
S-methyl-5-thioribose-1-phosphate isomerase (EC 5.3.1.23)

## Orthologs
methylthioribose-1-phosphate isomerase (mtnA, K08963): human MRI1; budding yeast MRI1; Arabidopsis AT2G05830

## Cross-references
RHEA: 19992
